Fluorene + Oxygen + NADH + H+ <=> (+)-(3S,4R)-cis-3,4-Dihydroxy-3,4-dihydrofluorene + NAD+
KEGG reaction R05423

Equation
Fluorene + Oxygen + NADH + H+ <=> (+)-(3S,4R)-cis-3,4-Dihydroxy-3,4-dihydrofluorene + NAD+

Compounds
* NAD+ (C00003, C21H28N7O14P2)
* NADH (C00004, C21H29N7O14P2)
* Oxygen (C00007, O2)
* H+ (C00080, H)
* Fluorene (C07715, C13H10)
* (+)-(3S,4R)-cis-3,4-Dihydroxy-3,4-dihydrofluorene (C07721, C13H12O2)

Substrate-product pairs
* NAD+ / NADH (RC00001)
* Fluorene / (+)-(3S,4R)-cis-3,4-Dihydroxy-3,4-dihydrofluorene (RC00098)

Pathways
* Polycyclic aromatic hydrocarbon degradation (map00624)
* Microbial metabolism in diverse environments (map01120)

Enzymes
* naphthalene 1,2-dioxygenase (EC 1.14.12.12)

Orthologs
* naphthalene 1,2-dioxygenase ferredoxin component (nahAb, nagAb, K14578)
* naphthalene 1,2-dioxygenase subunit alpha (nahAc, ndoB, K14579)
* naphthalene 1,2-dioxygenase subunit beta (nahAd, ndoC, K14580)
* naphthalene 1,2-dioxygenase ferredoxin reductase component (nahAa, nagAa, K14581)
